Organism: Homo sapiens

## Subunits
Integrin alpha-V (ITGAV, UniProt P06756). The alpha-V (ITGAV) integrins are receptors for vitronectin, cytotactin, fibronectin, fibrinogen, laminin, matrix metalloproteinase-2, osteopontin, osteomodulin, prothrombin, thrombospondin and vWF. They recognize the sequence R-G-D in a wide array of ligands. In case of HIV-1 infection, the interaction with extracellular viral Tat protein seems to enhance angiogenesis in Kaposi's sarcoma lesions.
Integrin beta-3 (ITGB3, UniProt P05106)
Protein-tyrosine kinase 2-beta (PTK2B, UniProt Q14289), EC 2.7.10.2. Involved in calcium induced regulation of ion channel and activation of the map kinase signaling pathway. May represent an important signaling intermediate between neuropeptide activated receptors or neurotransmitters that increase calcium flux and the downstream signals that regulate neuronal activity. Interacts with the SH2 domain of Grb2. May phosphorylate the voltage-gated potassium channel protein Kv1.2. Its activation is highly correlated with the stimulation of c-Jun N-terminal kinase activity. Involved in osmotic stress-dependent SNCA 'Tyr-125' phosphorylation
Paxillin (PXN, UniProt P49023). Cytoskeletal protein involved in actin-membrane attachment at sites of cell adhesion to the extracellular matrix (focal adhesion).

Enzyme or complex: ITGAV-ITGB3-PXN-PTK2b complex